Organism: Priestia megaterium (strain ATCC 12872 / QMB1551) (Bacillus megaterium)

Sub-pathway: LL-2,6-diaminopimelate from (S)-tetrahydrodipicolinate (acetylase route)
Step 3 of 3: N-acetyldiaminopimelate deacetylase, gene BMQ_1331, UniProt D5E0A1, EC 3.5.1.47
  N-acetyl-(2S,6S)-2,6-diaminopimelate + H2O = (2S,6S)-2,6-diaminopimelate + acetate [RHEA:20405] PMID:4962540

Pathway: L-lysine biosynthesis via DAP pathway (amino-acid biosynthesis) in Priestia megaterium (strain ATCC 12872 / QMB1551) (Bacillus megaterium).
